Caption: Overview of trans-polyisoprene biosynthesis pathway in plants. In the isoprenoid biosynthetic pathway, the basic five-carbon unit IPP is synthesized in the cytoplasm via the MVA pathway or in plastids via the DXP pathway. Then, IPP is interconverted to its highly electrophilic isomer, DMAPP, by the isomerase IPI at the first step. DMAPP then loses its inorganic pyrophosphate to form isoprene, which sequentially condenses with IPP to generate the short-chain isoprenoid precursors GPP, FPP, and GGPP. These precursors are further metabolized for the biosynthesis of distinct sets of isoprenoids, such as monoterpenes (C10), sesquiterpenes (C15), diterpenes (C20), and polyisoprenes (C>5000) by various isoprenyl diphosphate synthases.
Paper: Overexpression of an isopentenyl diphosphate isomerase gene to enhance trans-polyisoprene production in Eucommia ulmoides Oliver. Ren Chen, et al. BMC Biotechnol. 2012;12:78-78. PMC3547716, F1
Pathway figure: Overview of trans-polyisoprene biosynthesis pathway in plants
